MNXR174522: Mg2+-ATPase

Reaction: 2,3-bis-O-geranylgeranyl-sn-glycero-1-phospho-1'-myo-inositol 3-phosphate (MNXM10735) [side 1] + H(+) (MNXM1) [side 2] + ADP (MNXM40333) [side 2] + phosphate (MNXM9) [side 2] = 2,3-bis-O-geranylgeranyl-sn-glycero-1-phospho-1'-myo-inositol 3-phosphate (MNXM10735) [side 2] + ATP (MNXM3) [side 2] + H2O (WATER) [side 2]
Mass and charge balanced. Transport between compartments.
EC numbers: 3.6.3.1 (Transferred entry: 7.6.2.1)

The same reaction in each source database:
- ModelSEED rxn18194 (Mg2+-ATPase; 3.6.3.1-RXN.ce.metaexp.CPD-11917_CPD-11917; ATP phosphohydrolase (phospholipid-flipping); aminophospholipid-transporting ATPase; flippase; phospholipid-translocating ATPase): H2O [inside] + ATP [inside] + AIP [inside] = ADP [inside] + Phosphate [inside] + H+ [inside] + AIP [outside]
